Moore2004 - Chronic Myeloid Leukemic cells and T-lymphocyte interaction (BioModels BIOMD0000000662)

Organism: Homo sapiens
Publication: PMID 15038986
Annotated as: EFO:0000339, GO:0002262

Moore2004 - Chronic Myeloid Leukemic cells and T-lymphocytes interaction
A mathematical model for the interaction of between cancer cells and immune system, involving CML cancer cells, naive and effector T-lymphocytes.
This model is described in the article:
A mathematical model for chronic myelogenous leukemia (CML) and T cell interaction.
Moore H, Li NK.
J. Theor. Biol. 2004 Apr; 227(4): 513-523
Abstract:
In this paper, we propose and analyse a mathematical model for chronic myelogenous leukemia (CML), a cancer of the blood. We model the interaction between naive T cells, effector T cells, and CML cancer cells in the body, using a system of ordinary differential equations which gives rates of change of the three cell populations. One of the difficulties in modeling CML is the scarcity of experimental data which can be used to estimate parameters values. To compensate for the resulting uncertainties, we use Latin hypercube sampling (LHS) on large ranges of possible parameter values in our analysis. A major goal of this work is the determination of parameters which play a critical role in remission or clearance of the cancer in the model. Our analysis examines 12 parameters, and identifies two of these, the growth and death rates of CML, as critical to the outcome of the system. Our results indicate that the most promising research avenues for treatments of CML should be those that affect these two significant parameters (CML growth and death rates), while altering the other parameters should have little effect on the outcome.

Compartments: Blood (size 1) BTO:0001102

Species
- CML: initial 10000; BTO:0001271
- T_cell_naive: initial 1510; NCIT:C104081
- T_cell_effector: initial 20; NCIT:C104083
- Source: initial 1; fixed
- Sink: initial 1; fixed

Reactions
1. T_cell_naive Source: Source => T_cell_naive
   rate = COMpartment * sn * Source
   NCIT:C25683
2. T_cell_naive Natural Death: T_cell_naive => Sink
   rate = COMpartment * dn * T_cell_naive
   GO:0008219
3. T_cell_naive Activation: T_cell_naive => Sink
   modifier: CML (raises the rate)
   rate = COMpartment * function_for_naive_activation(T_cell_naive, CML, eta, kn)
   GO:0042110
4. T_cell_effector Recruitment: Source => T_cell_effector
   modifier: CML (raises the rate)
   rate = COMpartment * function_for_T_cell_effector_recruitment(alpha_e, T_cell_effector, CML, eta)
   GO:0050778
5. T_cell_effector Natural Death: T_cell_effector => Sink
   rate = COMpartment * de * T_cell_effector
   GO:0008219
6. T_cell_effector Death by CML: T_cell_effector => Sink
   modifier: CML (raises the rate)
   rate = COMpartment * function_for_T_cell_effector_death_by_CML(gamma_e, CML, T_cell_effector)
   GO:0070241
7. CML Growth: Source => CML
   rate = COMpartment * function_for_CML_growth(rc, CML, Cmax)
   NCIT:C19387
8. CML death by T_cell_effector: CML => Sink
   modifier: T_cell_effector (raises the rate)
   rate = COMpartment * function_for_CML_death_by_T_cell_effector(gamma_c, T_cell_effector, CML)
   GO:0008219
9. CML natural death: CML => Sink
   rate = COMpartment * dc * CML
   GO:0008219
10. T_cell_effector Production from T_cell_Naive activation: Source => T_cell_effector
   modifiers: T_cell_naive (raises the rate), CML (raises the rate)
   rate = COMpartment * function_for_T_cell_effector_production_from_T_cell_naive_activation(alpha_n, kn, T_cell_naive, CML, eta)
   GO:0042110

Functions
- function_for_naive_activation(naive, CML, eta, k) = k * naive * CML / (CML + eta)
- function_for_T_cell_effector_death_by_CML(param, CML, effector) = param * CML * effector
- function_for_CML_growth(r, C, Cmax) = r * C * ln(Cmax / C)
- function_for_CML_death_by_T_cell_effector(param, mod, substrate) = param * mod * substrate
- function_for_T_cell_effector_production_from_T_cell_naive_activation(alpha, k, naive, CML, eta) = alpha * k * naive * CML / (CML + eta)
- function_for_T_cell_effector_recruitment(alpha, effector, CML, eta) = alpha * effector * CML / (CML + eta)

Parameters
sn = 0.071 1/(11.5741*l*s); dn = 0.05 1/(0.0115741*ms); alpha_n = 0.56 1; alpha_e = 0.53 1/(0.0115741*ms); de = 0.12 1/(0.0115741*ms); gamma_e = 0.0077 0.0864*l/s; Cmax = 190000 1/Ml; rc = 0.23 1/(0.0115741*ms); dc = 0.68 1/(0.0115741*ms); gamma_c = 0.047 0.0864*l/s; kn = 0.063 1/(0.0115741*ms); eta = 43 1/Ml